Equation: sn-glycerol 3-phosphate + D-glucose = D-glucose 6-phosphate + glycerol
Left side:
- sn-glycerol 3-phosphate [sn-glycerol 3-phosphate(2−)]: CHEBI:57597; formula C3H7O6P, charge -2; SMILES O=P([O-])([O-])OC[C@H](O)CO
- D-glucose [D-glucopyranose]: CHEBI:4167; formula C6H12O6, charge 0; SMILES OC[C@H]1OC(O)[C@H](O)[C@@H](O)[C@@H]1O
Right side:
- D-glucose 6-phosphate [D-glucopyranose 6-phosphate(2−)]: CHEBI:61548; formula C6H11O9P, charge -2; SMILES O=P([O-])([O-])OC[C@H]1OC(O)[C@H](O)[C@@H](O)[C@@H]1O
- glycerol: CHEBI:17754; formula C3H8O3, charge 0; SMILES OCC(O)CO
Reaction SMILES (left to right): O=P([O-])([O-])OC[C@H](O)CO.OC[C@H]1OC(O)[C@H](O)[C@@H](O)[C@@H]1O>>O=P([O-])([O-])OC[C@H]1OC(O)[C@H](O)[C@@H](O)[C@@H]1O.OCC(O)CO
Status: approved, chemically balanced.

Literature: PMID:2555230

Enzyme classification: EC 2.7.1.142, glycerol-3-phosphate--glucose phosphotransferase
Gene Ontology function: GO:0047327 glycerol-3-phosphate-glucose phosphotransferase activity
Cross-references: MetaCyc 2.7.1.142-RXN; KEGG R00850
Rhea entry RHEA:21288.
